Organism: Bos taurus
Source: CORUM
Cell line: BREC cells
Purification: coimmunoprecipitation
Reference: PMID 15782121

Subunits (3):
-  AS: RAC-alpha serine/threonine-protein kinase
- MAP3K5 (mitogen-activated protein kinase kinase kinase 5): Mitogen-activated protein kinase kinase kinase 5
- AKT1 (AKT serine/threonine kinase 1): Heat shock protein HSP 90-alpha

Complex: AKT1-HSP90AA1-MAP3K5 complex
The data suggest that Hsp90 may serve as a scaffold to hold Akt-ASK1 in close proximity. Since the authors did not specify HSP 90, we used isoform HSP 90-alpha (HSP90AA1).
Synonyms: Ask1-HSP90-AKT1 complex
Functions: apoptotic process
